Curated chemical-gene interactions, Comparative Toxicogenomics Database
Organism: Rana temporaria

Effects on cell and tissue processes:
- the compound inhibits the reaction [Chlorides results in increased potassium ion export across plasma membrane], in Erythrocytes, Cells, Cultured (PMID 19936761)

Compound: Quercetin (MeSH D011794)
